Possible Homo sapiens genes, matched automatically to the figure's text: MST1, LATS1, LATS2

Caption: The Hippo signalling core cassette in mammals. In response to upstream signals (coming from GPCRs and other plasma membrane associated factors), MST1/2 are activated by phosphorylation. Phosphorylated MST1/2 in complex with the scaffolding protein SAV then activates LATS1/2 kinases by phosphorylation. Activated LATS1/2, associated with their co-activator MOB1, hyperphosphorylate YAP/TAZ on different sites. These YAP/TAZ phosphorylation events create a 14-3-3 binding site that causes the cytoplasmic retention of YAP/TAZ (mediated by Ser127 phosphorylation of YAP) and a separate phospho-degron that mediates the proteasomal degradation of YAP/TAZ (mediated by Ser381 phosphorylation of YAP). When the Hippo pathway is inactive, YAP/TAZ are not phosphorylated by LATS1/2 allowing the transcriptional co-activators YAP/TAZ to accumulate in the nucleus which can result in the transcription of specific target genes involved in cell cycle, apoptosis and differentiation control. Of note, the MST1/2-LATS1/2-YAP/TAZ axis can also be influenced by additional factors (depicted as X) on each individual signalling level.
Paper: The Hippo pathway in disease and therapy: cancer and beyond. Marta Gomez, et al. Clin Transl Med. 2014;3:22-22. PMC4107774, F1
Pathway figure: The Hippo signalling core cassette in mammals
